EC 1.14.14.124: dihydromonacolin L hydroxylase (BRENDA)
Class: Oxidoreductases > Acting on paired donors, with incorporation or reduction of molecular oxygen > With reduced flavin or flavoprotein as one donor, and incorporation of one atom of oxygen into the other donor
Synonyms: EC 1.14.13.197, LovA
MetaCyc pathways: lovastatin biosynthesis

Protein in Aspergillus terreus: lovA (Q9Y7C8) [Barriuso 2011]; studied in [Treiber 1989]
Natural substrates and products in Aspergillus terreus: dihydromonacolin L acid + [reduced NADPH-hemoprotein reductase] + O2 -> 3alpha-hydroxy-3,5-dihydromonacolin L acid + [oxidized NADPH-hemoprotein reductase] + H2O (dihydromonacolin L acid i.e. (3R,5R)-7-[(1S,2S,4aR,6R,8aS)-2,6-dimethyl-1,2,4a,5,6,7,8,8a-octahydronaphthalen1yl]-3,5-dihydroxyheptanoate. The enzyme also catalyses the reaction of EC 1.14.14.124, monacolin L hydroxylase. The enzyme is involved in the biosynthesis of lovastatin) [Barriuso 2011]
Substrates and products in Aspergillus terreus: 3alpha-hydroxy-3,5-dihydromonacolin L acid -> monacolin L acid + H2O (spontaneous; product: (1b), spontaneous) [Barriuso 2011]; dihydromonacolin L acid + [reduced NADPH-hemoprotein reductase] + O2 -> 3alpha-hydroxy-3,5-dihydromonacolin L acid + [oxidized NADPH-hemoprotein reductase] + H2O (dihydromonacolin L acid i.e. (3R,5R)-7-[(1S,2S,4aR,6R,8aS)-2,6-dimethyl-1,2,4a,5,6,7,8,8a-octahydronaphthalen1yl]-3,5-dihydroxyheptanoate. The enzyme also catalyses the reaction of EC 1.14.14.124, monacolin L hydroxylase) [Barriuso 2011]; dihydromonacolin L acid + [reduced NADPH-hemoprotein reductase] + O2 -> monacolin L acid + [oxidized NADPH-hemoprotein reductase] + H2O (monacolin L acid i.e. (3R,5R)-7-[(1S,2S,6R,8aR)-2,6-dimethyl-1,2,6,7,8,8a-hexahydronaphthalen-1-yl]-3,5-dihydroxyheptanoate. The enzyme also catalyses the reaction of EC 1.14.13.198, monacolin L hydroxylase) [Barriuso 2011]; dihydromonacolin L acid + [reduced NADPH-hemoprotein reductase] + O2 -> 3alpha-hydroxy-3,5-dihydromonacolin L acid + [oxidized NADPH-hemoprotein reductase] + H2O (product: product is unstable und under mildly acidic conditions and elevated temperature, it converts to monacolin L) [Treiber 1989]
Cofactors in Aspergillus terreus: cytochrome P-450 (a heme-thiolate protein) [Barriuso 2011]
Cloning in Aspergillus terreus: the lovA gene in C-terminal FLAG-tagged form is cloned in the same vector coding cpr (cytochrome P450 oxidoreductase), and both lovA and cpr are co-expressed in Saccharomyces cerevisiae [Barriuso 2011]
Names used in Aspergillus terreus: LovA (ambiguous) [Barriuso 2011]

Protein in Monascus ruber: studied in [Nakamura 1990]
Reaction and mechanism in Monascus ruber: 3alpha-hydroxy-3,5-dihydromonacolin L acid = monacolin L acid + H2O ((1b), spontaneous) [Nakamura 1990]; dihydromonacolin L acid + O2 + [reduced NADPH-hemoprotein reductase] = 3alpha-hydroxy-3,5-dihydromonacolin L acid + [oxidized NADPH-hemoprotein reductase] + H2O ((1a)) [Nakamura 1990]; dihydromonacolin L acid + O2 + [reduced NADPH-hemoprotein reductase] = monacolin L acid + [oxidized NADPH-hemoprotein reductase] + 2 H2O ((overall reaction)) [Nakamura 1990]
Substrates and products in Monascus ruber: 3alpha-hydroxy-3,5-dihydromonacolin L acid -> monacolin L acid + H2O (spontaneous; product: (1b), spontaneous) [Nakamura 1990]; dihydromonacolin L acid + [reduced NADPH-hemoprotein reductase] + O2 -> 3alpha-hydroxy-3,5-dihydromonacolin L acid + [oxidized NADPH-hemoprotein reductase] + H2O (dihydromonacolin L acid i.e. (3R,5R)-7-[(1S,2S,4aR,6R,8aS)-2,6-dimethyl-1,2,4a,5,6,7,8,8a-octahydronaphthalen1yl]-3,5-dihydroxyheptanoate) [Nakamura 1990]; dihydromonacolin L acid + [reduced NADPH-hemoprotein reductase] + O2 -> 3alpha-hydroxy-3,5-dihydromonacolin L acid + [oxidized NADPH-hemoprotein reductase] + H2O (reaction of cell free extract in presence of air) [Nakamura 1990]; dihydromonacolin L acid + [reduced NADPH-hemoprotein reductase] + O2 -> monacolin L acid + [oxidized NADPH-hemoprotein reductase] + H2O (monacolin L acid i.e. (3R,5R)-7-[(1S,2S,6R,8aR)-2,6-dimethyl-1,2,6,7,8,8a-hexahydronaphthalen-1-yl]-3,5-dihydroxyheptanoate) [Nakamura 1990]
Cofactors in Monascus ruber: cytochrome P-450 (a heme-thiolate protein) [Nakamura 1990]

References:
[Barriuso 2011] Barriuso, J.; Nguyen, D.T.; Li, J.W.; Roberts, J.N.; MacNevin, G.; Chaytor, J.L.; Marcus, S.L.; Vederas, J.C.; Ro, D.K. Double oxidation of the cyclic nonaketide dihydromonacolin L to monacolin J by a single cytochrome P450 monooxygenase, LovA (2011), J. Am. Chem. Soc., 133, 8078-8081.
[Nakamura 1990] Nakamura, T.; Komagata, D.; Murakawa, S.; Sakai, K.; Endo, A. Isolation and biosynthesis of 3 alpha-hydroxy-3,5-dihydromonacolin L (1990), J. Antibiot., 43, 1597-1600.
[Treiber 1989] Treiber, L.; Reamer, R.; Rooney, C.; Ramjit, H. Origin of monacolin L from Aspergillus terreus cultures (1989), J. Antibiot., 42, 30-36.